Type: peptide

Targets:
1. AMY1 receptor [CALCR|RAMP1] (agonist; pKd 9.0-10.0; human)
2. CGRP receptor [CALCRL|RAMP1] (agonist, full agonist; pKd 10.0; human)

Ligand: [125I]αCGRP